Buthionine sulfoximine
KEGG compound C04543
Also called: S-Butyl-DL-homocysteine-[S,R]-sulfoximine

[Properties]
  Formula: C8H18N2O3S
  Exact mass: 222.1038
  Mol weight: 222.31

[Cross-references]
  CAS: 5072-26-4
  PubChem: 7149
  ChEBI: 28714
  J-GLOBAL: J128.583A
